ABCF1: innate immunity interactions
Curated in InnateDB. Organism: Homo sapiens.

APP physically associates with ABCF1 (physical association). protein array, PMID 21832049
EED physically associates with ABCF1 (physical association). anti bait coimmunoprecipitation, epithelial cell, prostate gland, PMID 24457600
GRK5 physically associates with ABCF1 (physical association). pull down, epithelial cell, breast adenocarcinoma cell line, PMID 22952844
RNF2 (RING1B) physically associates with ABCF1 (physical association). anti bait coimmunoprecipitation, epithelial cell, prostate gland, PMID 24457600